A KEGG ortholog group

[Reactions catalysed]
  Naphthalene + Oxygen + NADH + H+ <=> cis-1,2-Dihydronaphthalene-1,2-diol + NAD+ (R02968)
  Fluorene + Oxygen + NADH + H+ <=> Fluoren-9-ol + NAD+ + H2O (R05422)
  Fluorene + Oxygen + NADH + H+ <=> (+)-(3S,4R)-cis-3,4-Dihydroxy-3,4-dihydrofluorene + NAD+ (R05423)
  Ethylbenzene <=> Styrene + 2 H+ (R05424)
  Ethylbenzene + Oxygen + NADH + H+ <=> (S)-1-Phenylethanol + NAD+ + H2O (R05425)
  (S)-1-Phenylethanol + Oxygen + NADH + H+ <=> Acetophenone + NAD+ + 2 H2O (R05426)
  2 Acetophenone + Oxygen <=> 2 2-Hydroxyacetophenone (R05427)
  1-Methylnaphthalene + Oxygen + NADH + H+ <=> cis-1,2-Dihydroxy-1,2-dihydro-8-methylnaphthalene + NAD+ (R06909)
  (2-Naphthyl)methanol + Oxygen + NADH + H+ <=> cis-1,2-Dihydroxy-1,2-dihydro-7-hydroxymethylnaphthalene + NAD+ (R06930)
  2-Methylnaphthalene + Oxygen + NADH + H+ <=> cis-1,2-Dihydroxy-1,2-dihydro-7-methylnaphthalene + NAD+ (R06937)
  Anthracene + Oxygen + NADH + H+ <=> Anthracene-cis-1,2-dihydrodiol + NAD+ (R07704)
  Nitrobenzene + Oxygen + NADH + H+ <=> Catechol + Nitrite + NAD+ (R07706)
  Salicylate + NADH + Oxygen + H+ <=> 2,5-Dihydroxybenzoate + NAD+ + H2O (R07709)
  Salicylate + NADPH + Oxygen + H+ <=> 2,5-Dihydroxybenzoate + NADP+ + H2O (R07710)
  Benzo[a]pyrene + Oxygen + NADH + H+ <=> Benzo[a]pyrene-cis-9,10-dihydrodiol + NAD+ (R09159)
  2,4-Dinitrotoluene + NADH + Oxygen + H+ <=> 4-Methyl-5-nitrocatechol + NAD+ + Nitrite (R09233)

[Pathways]
  Polycyclic aromatic hydrocarbon degradation (map00624)
  Naphthalene degradation (map00626)
  Aminobenzoate degradation (map00627)
  Nitrotoluene degradation (map00633)
  Ethylbenzene degradation (map00642)
  Metabolic pathways (map01100)
  Microbial metabolism in diverse environments (map01120)
  Degradation of aromatic compounds (map01220)

[Modules]
  Naphthalene degradation, naphthalene => salicylate (M00534)
  Salicylate degradation, salicylate => gentisate (M00638)

[Functional classification]
  Dioxygenases [br01602.html] > Dioxygenases in aromatic ring cleavage

Name of this ortholog: naphthalene 1,2-dioxygenase ferredoxin component
KEGG ortholog K14578
Symbol: nahAb, nagAb, ndoA, nbzAb, dntAb

[Cross-references]
  COG: COG2146

[References]
  Simon MJ et al. Sequences of genes encoding naphthalene dioxygenase in Pseudomonas putida strains G7 and NCIB 9816-4. Gene 127:31-7 (1993) PMID:8486285
  Dennis JJ and Zylstra GJ. Complete sequence and genetic organization of pDTG1, the 83 kilobase naphthalene degradation plasmid from Pseudomonas putida strain NCIB 9816-4. J Mol Biol 341:753-68 (2004) doi:10.1016/j.jmb.2004.06.034
